MNXR171033: reaction in the MetaNetX namespace

Reaction: reduced [NADPH--hemoprotein reductase] + xanthotoxin + O2 = oxidized [NADPH--hemoprotein reductase] + 5-hydroxyxanthotoxin + H2O
Not balanced or not checked.

The same reaction in each source database:
- Rhea 58064: xanthotoxin + reduced [NADPH--hemoprotein reductase] + O2 = 5-hydroxyxanthotoxin + oxidized [NADPH--hemoprotein reductase] + H2O + 2 H(+)
